Ortholog: large subunit ribosomal protein L15
KEGG ortholog K17437
Symbol: MRPL15

Pathways:
- Ribosome (map03010)

Genes in model organisms:
- Saccharomyces cerevisiae (budding yeast): MRPL15
